Relations of Homo sapiens CYLC1 in Comparative Toxicogenomics Database, through Pathway Commons
Pathway Commons computed the links between genes from records about chemicals. Many just mean that two genes share a chemical or a treatment in the cited papers.

CYLC1 is affected by CGP 52608 [PMID 28238834]; Resveratrol [PMID 23557933]; aflatoxin B1 [PMID 27153756]; formaldehyde [PMID 23649840]; rotenone [PMID 29955902]; valproic acid [PMID 29154799].
CYLC1 is in a complex with RORA.